Interactions of COPD and OSAS in inflammatory mechanisms that predispose to cardiovascular disease
Comorbid obstructive sleep apnoea and chronic obstructive pulmonary disease and the risk of cardiovascular disease. Walter T. McNicholas. J Thorac Dis. 2018 Dec;10(Suppl 34):S4253-S4261. PMC6321895, F3

Interactions of COPD and OSAS in inflammatory mechanisms that predispose to cardiovascular disease. Both COPD and OSAS are associated with elevated levels of CRP and IL-6, in addition to TNF-α and IL-8, and are also associated with oxidative stress. However, cigarette smoking and obesity are confounding variables in these associations. Hypoxia is a key factor in elevated TNF-α production in OSAS, which is particularly relevant to the overlap syndrome. In OSA, and to a lesser extent COPD, the hypoxia is usually intermittent, which is particularly pro-inflammatory. Each inflammatory pathway has been associated with atherogenesis and subsequent cardiovascular disease. COPD, chronic obstructive pulmonary disease; OSA, obstructive sleep apnoea; CRP, c-reactive protein; IL-6, interleukin-6; TNF-α, tumor necrosis factor alpha; IL-8, interleukin-8. Reproduced from ().

Possible Homo sapiens genes, matched automatically to the figure's text: COPD, ARCN1, CRP, CSRP1, PPIAP10, IL6, TNF, CXCL8
